# Tab2 (TGF-beta activated kinase 1/MAP3K7 binding protein 2)

Organism: Mus musculus
Source: PhosphoSitePlus regulatory sites

Modified sites with a known effect (2):
- K329 sumoylation: RKNQIEIkLEPPQRN | function: molecular association, regulation | process: transcription, inhibited; signaling pathway regulation | note: inhibition of TRAF6/TAB2/TAK1 complex and downstream MAPK and NF-?B pathway | PMID 33184450
- K562 sumoylation: KKKLDKLkSEVNEME | function: molecular association, regulation | process: transcription, inhibited; signaling pathway regulation | note: inhibition of TRAF6/TAB2/TAK1 complex and downstream MAPK and NF-?B pathway | PMID 33184450

Protein type: Adaptor/scaffold
UniProt: Q99K90
